Glycerol degradation via glycerol kinase pathway in Alcanivorax borkumensis (strain ATCC 700651 / DSM 11573 / NCIMB 13689 / SK2)

Class: Polyol metabolism

Sub-pathway: sn-glycerol 3-phosphate from glycerol
Step 1 of 1: Glycerol kinase, gene glpK (ABO_0714), UniProt Q0VRN6, EC 2.7.1.30
  glycerol + ATP = sn-glycerol 3-phosphate + ADP + H(+) [RHEA:21644]
  Regulation: Inhibited by fructose 1,6-bisphosphate (FBP).
  Function: Key enzyme in the regulation of glycerol uptake and metabolism. Catalyzes the phosphorylation of glycerol to yield sn-glycerol 3-phosphate.
  Evidence for the pathway: by sequence model
